Caption: After encountering the recipient cell, the extracellular vesicle is typically bound to its surface via cell-surface receptors (although extracellular vesicles can also be engulfed from the environment in a process known as macropinocytosis; not shown). After establishing an interaction with the cell surface, the vesicle can remain bound on the surface or can be internalized (1). One possible means of internalization is direct fusion with the plasma membrane (2), but the most common mechanism of internalization involves endocytosis, whereby extracellular vesicles are taken up to endosomes (3). In the endosome, RNA content might be released into the luminal space (if the integrity of the extracellular vesicle membrane is perturbed) or it might be released into the cytoplasm (of note, the frequency of these events is low, and endosomal escape of extracellular vesicle cargo is currently an important bottleneck in functional RNA cargo delivery by extracellular vesicles). In both cases RNAs can be recognized by pattern recognition receptors, such as Toll-like receptors (TLRs) and RIG-I or NOD-like receptors that reside in the endosome and in the cytoplasm, respectively, raising innate immune response signalling (4). Early endosomes will gradually transform into late endosomes with progressive internal acidification and possible release of RNA (stimulated by the decreasing pH) (5). Further down the endocytic pathway, endosomes will mature into lysosomes, in which the cargo that has not been released to the cytoplasm will be degraded (6). RNA cargo that reaches the cytoplasm can elicit its functional effect. For example, mRNA can be translated into a functional protein, such as green fluorescent protein (GFP), and the resulting fluorescence can act as a reporter of functional delivery of extracellular vesicle cargo (7). When small interfering RNA (siRNA) cargo is released into the cytoplasm, it can inhibit translation of specific transcripts, such as those encoding fluorescent proteins. In this case, disappearance of fluorescence will report on functional delivery of extracellular vesicle cargo (8). Extracellular vesicles can be tracked along this route with use of different reagents or labelling strategies (Table ). 5′ppp-RNA, 5′- triphosphorylated RNA.
Paper: RNA delivery by extracellular vesicles in mammalian cells and its applications. Killian O’Brien, et al. Nat Rev Mol Cell Biol. 2020 May 26 :1-22. PMC7249041, F3
Pathway figure: RNA delivery by extracellular vesicles in mammalian cells and its applications
